# GPAT3, putative sn-glycerol-3-phosphate 2-O-acyltransferase (Arabidopsis thaliana)

Lipid-related gene in the LIPID MAPS Proteome Database (LMP010981). Gene ID 827165. UniProt Q9SYJ2.

Synonyms: ATGPAT3; glycerol-3-phosphate acyltransferase 3; GPAT3; T7B11.21; T7B11_21
Alternate names: putative sn-glycerol-3-phosphate 2-O-acyltransferase
EC Number: 2.3.1.15
Summary: Encodes a member of a family of proteins with glycerol-3-phosphate acyltransferase activity.
Catalytic Activity: Acyl-CoA + sn-glycerol 3-phosphate = CoA + 1- acyl-sn-glycerol 3-phosphate.
Function: Esterifies acyl-group from acyl-ACP to the sn-1 position of glycerol-3-phosphate, an essential step in glycerolipid biosynthesis. {ECO:0000250}.
Pathway: Phospholipid metabolism; CDP-diacylglycerol biosynthesis; CDP-diacylglycerol from sn-glycerol 3-phosphate: step 1/3.
Similarity: Belongs to the GPAT/DAPAT family. {ECO:0000305}.
Subcellular Location: Membrane {ECO:0000305}; Multi-pass membrane protein {ECO:0000305}.
Tissue Specificity: Widely expressed at low level. Expressed at higher level in seedlings and leaves. {ECO:0000269 PubMed:12897259}.
KEGG pathways: Glycerolipid metabolism; Glycerophospholipid metabolism; Metabolic pathways
BioCyc pathways: phosphatidylglycerol biosynthesis II (non-plastidic)
GO function: glycerol-3-phosphate O-acyltransferase activity (IEA)
GO process: CDP-diacylglycerol biosynthetic process (IEA)
GO component: integral component of membrane (IEA)
Domains: Phospholipid/glycerol acyltransferase